Nomifensine
Rattus norvegicus, Comparative Toxicogenomics Database, MeSH D009627

Nomifensine results in increased expression of protein:
- Fos (PMID 10904129)

Interactions in context:
- Nomifensine inhibits the reaction [Rotenone results in decreased expression of SLC6A3 protein] (PMID 18289173)
